Organism: Homo sapiens
Source: Raredon 2019

Ligand -> receptor pairs (+ joins subunits):
1. MMP9 -> LRP1

Ligand-side genes: MMP9 (Matrix metalloproteinase-9)
Receptor genes: LRP1 (Prolow-density lipoprotein receptor-related protein 1)

Signalling family: MMP